Oxygen- and redox-mediated pathways regulating cytokines
Oxygen-sensing mechanisms and the regulation of redox-responsive transcription factors in development and pathophysiology. John J Haddad. Respir Res. 2002;3(1):26-26. PMC150511, F12

Oxygen- and redox-mediated pathways regulating cytokines. (A) Schematic representation of the pathways leading to the generation of reactive oxygen species (ROS) and their selective dismutation. A number of major cellular enzymes that defend against oxidative stress have been conserved through evolution. Superoxide (O2-•) anion is metabolized via the dismutation reaction 2O2-• + 2H+ → O2 + H2O2. The reaction is catalyzed by superoxide oxidoreductase dismutase (SOD), which is both a cytoplasmic enzyme that is constitutively expressed and a mitochondrial enzyme that is induced in response to oxidant stress. The H2O2 produced by the dismutation of O2-• is converted by catalase (CAT) in peroxisomes to H2O and O2 and by glutathione peroxidase (GSH-PX) in the cytoplasm, at the expense of reduced glutathione (GSH). This leads to the formation of oxidized glutathione disulphide (GSSG) that is recycled back to GSH by glutathione reductase (GSSG-RD). H2O2 could be further converted by another pathway involving iron (Fe2+) into hydroxyl radical (•OH), an injurious ROS causing cellular damage. This iron-catalyzed reaction, known as the Fenton-like reaction, is impeded by the iron chelator desferrioxamine (DSF), which is also capable of neutralizing the toxicity of •OH. (B) Schematic model of thiol regulation of chemioxyexcitation-induced cytokine secretion in the alveolar epithelium. The predominant form of intracellular glutathione is GSH, which is synthesized by γ-glutamylcysteine synthetase (γ-GCS). The molecules 2-oxothiazolidine-4-carboxylate (OTC), S-adenosyl-L-methionine (SAM) and N-acetyl-L-cysteine are major precursors of cysteine, the rate-limiting substrate in the biosynthesis of GSH, a pathway which is selectively blocked by L-buthionine-(S,R)-sulfoximine (BSO). BSO upregulates the formation of intracellular ROS, which are major inducers of cytokine secretion. GSH is either rapidly exported, where the membrane-bound γ-glutamyl transpeptidase (γ-GT) degrades it into its subcellular components to be used for resynthesis, or is converted by oxidation to glutathione disulphide (GSSG) by glutathione peroxidase (GSH-PX) and its mimetic ebselen, at the expense of ROS (which are promptly detoxified to form peroxides, ROOH). The formation of GSSG and/or reduction of ROS downregulate the chemioxyexcitation-dependent cytokine release. GSSG is rapidly recycled back into GSH by glutathione reductase (GSSG-RD), a pathway which is selectively blocked by 1,3-bis-(2-chloroethyl)-1-nitrosourea (BCNU). The block leads to accumulation of GSSG, which, along with pyrrolidine dithiocarbamate, a precursor of GSSG, downregulates the formation of ROS and abrogates the cytokine-dependent sequelae. Cytokines act as major participants in the pathophysiology and aggravation of the clinical symptoms of respiratory distresses (RD).
